Reaction: NAD+ + Chloral hydrate <-> NADH + H+ + Trichloroacetate (SABIO-RK)
Pathways: Metabolism of xenobiotics by cytochrome P450
KEGG Reaction: R07104
MetaNetX Reaction: MNXR110812

Mesocricetus auratus: carbonyl reductase (NADPH) (EC 1.1.1.184).
  Chloral hydrate + NAD+ => H+ + Trichloroacetate + NADH; rate law Michaelis-Menten; recombinant; pH 7, 25 °C; Km(Chloral hydrate) 0.0019 M, Vmax/Km(Chloral hydrate) 0.03333 katal M^-1 g^-1, concentration(NAD+) 0.001 M, Vmax 6.45e-05 katal g^-1